Reaction: GDP (MNXM1103285) + H(+) (MNXM1) + 2-O-(alpha-D-mannosyl)-3-phospho-D-glycerate (MNXM732039) = GDP-alpha-D-mannose (MNXM1104188) + (2R)-3-phosphoglycerate (MNXM727604)
Mass and charge balanced.
Compounds:
- GDP (MNXM1103285; chebi:58189), C10H12N5O11P2, charge -3, SMILES NC1=NC2=C(N=CN2[C@@H]2O[C@H](COP(=O)([O-])OP(=O)([O-])[O-])[C@@H](O)[C@H]2O)C(=O)N1
- H(+) (MNXM1; mnx:PROTON), H, charge 1, SMILES [H+]
- 2-O-(alpha-D-mannosyl)-3-phospho-D-glycerate (MNXM732039; metacycM:ALPHA-D-MANNOSYL-3-PHOSPHOGLYCERATE), C9H14O12P, charge -3, SMILES O=C([O-])[C@@H](COP(=O)([O-])[O-])O[C@H]1O[C@H](CO)[C@@H](O)[C@H](O)[C@@H]1O
- GDP-alpha-D-mannose (MNXM1104188; chebi:57527), C16H23N5O16P2, charge -2, SMILES NC1=NC2=C(N=CN2[C@@H]2O[C@H](COP(=O)([O-])OP(=O)([O-])O[C@H]3O[C@H](CO)[C@@H](O)[C@H](O)[C@@H]3O)[C@@H](O)[C@H]2O)C(=O)N1
- (2R)-3-phosphoglycerate (MNXM727604; chebi:58272), C3H4O7P, charge -3, SMILES O=C([O-])[C@H](O)COP(=O)([O-])[O-]

The same reaction in each source database:
- KEGG: GDP-mannose + 3-Phospho-D-glycerate <=> GDP + 2-(alpha-D-Mannosyl)-3-phosphoglycerate
- MetaCyc: 3-phospho-D-glycerate + GDP-alpha-D-mannose => H+ + 2-O-(alpha-D-mannosyl)-3-phospho-D-glycerate + GDP
- Rhea: (2R)-3-phosphoglycerate + GDP-alpha-D-mannose = 2-O-(alpha-D-mannosyl)-3-phosphoglycerate + GDP + H(+)
- SABIO-RK: Glycerate 3-phosphate + GDPmannose = GDP + 2-(alpha-D-Mannosyl)-3-phosphoglycerate
- ModelSEED: GDP-mannose + 3-Phosphoglycerate = GDP + 2-(alpha-D-Mannosyl)-3-phosphoglycerate

Names: GDP-mannose:3-phosphoglycerate 3-a-D-mannosyltransferase; GDP-mannose:3-phospho-D-glycerate 3-alpha-D-mannosyltransferase; GDP-mannose:3-phosphoglycerate 3-alpha-D-mannosyltransferase; MPG synthase; R05768; mannosyl-3-phosphoglycerate synthase
EC numbers: 2.4.1.217 (mannosyl-3-phosphoglycerate synthase)
Source identifiers: KEGG R05768, MetaCyc 2.4.1.217-RXN, Rhea 13537, SABIO-RK 5361, ModelSEED rxn04021
MetaNetX MNXR132735
